MNXR158259: Long-Chain-Fatty-Acid Coenzyme A Ligase

Reaction: Cis-Myrist-7-Enoyl Coenzyme A (MNXM1092074) + diphosphate (MNXM11) + AMP (MNXM728294) = cis-tetradec-7-enoic acid (MNXM153529) + ATP (MNXM3) + CoA (MNXM727276)
Not balanced or not checked.
Compounds:
- Cis-Myrist-7-Enoyl Coenzyme A (MNXM1092074; biggM:HC10784)
- diphosphate (MNXM11; chebi:33019), HO7P2, charge -3, SMILES [H]OP(=O)([O-])OP(=O)([O-])[O-]
- AMP (MNXM728294; chebi:456215), C10H12N5O7P, charge -2, SMILES NC1=NC=NC2=C1N=CN2[C@@H]1O[C@H](COP(=O)([O-])[O-])[C@@H](O)[C@H]1O
- cis-tetradec-7-enoic acid (MNXM153529; chebi:53206), C14H26O2, charge 0, SMILES CCCCCC/C=C\CCCCCC(=O)O
- ATP (MNXM3; chebi:30616), C10H12N5O13P3, charge -4, SMILES NC1=NC=NC2=C1N=CN2[C@@H]1O[C@H](COP(=O)([O-])OP(=O)([O-])OP(=O)([O-])[O-])[C@@H](O)[C@H]1O
- CoA (MNXM727276; chebi:57287), C21H32N7O16P3S, charge -4, SMILES CC(C)(COP(=O)([O-])OP(=O)([O-])OC[C@H]1O[C@@H](N2C=NC3=C2N=CN=C3N)[C@H](O)[C@@H]1OP(=O)([O-])[O-])[C@@H](O)C(=O)NCCC(=O)NCCS

The same reaction in each source database:
- BiGG HMR_0204 (Long-Chain-Fatty-Acid Coenzyme A Ligase): AMP C10H12N5O7P + Diphosphate + Cis-Myrist-7-Enoyl Coenzyme A = ATP C10H12N5O13P3 + Coenzyme A + 7Z-Tetradecenoic Acid
- BiGG HMR_2947 (Long-Chain-Fatty-Acid Coenzyme A Ligase): AMP C10H12N5O7P + Diphosphate + Cis-Myrist-7-Enoyl Coenzyme A = Coenzyme A + ATP C10H12N5O13P3 + 7Z-Tetradecenoic Acid
